Reaction class: C5x-C8y:*-*:C2y+N2x+O5x-C8y+N5x+O1a; C5x-C8y:*-*:C2y+N2x+O5x-C8y+N5x+O1a
KEGG reaction class RC03053 (atom-type changes at the reaction centre, the different atoms and the matched atoms)

[Substrate-product pairs]
- Blue pigment / 3,3'-Bipyridine-2,2',5,5',6,6'-hexol

[Reactions]
- 3,3'-Bipyridine-2,2',5,5',6,6'-hexol + NAD+ <=> Blue pigment + NADH + H+ (R10131)
- 3,3'-Bipyridine-2,2',5,5',6,6'-hexol + NADP+ <=> Blue pigment + NADPH + H+ (R10132)

[Pathways]
- Nicotinate and nicotinamide metabolism (rn00760)
- Microbial metabolism in diverse environments (rn01120)

[Orthologs]
- nicotine blue oxidoreductase [EC:1.1.1.328] (K19190)
